IFNA4: innate immunity interactions
Curated in InnateDB. Organism: Homo sapiens.

ALDOA interacts with IFNA4 (physical association). two hybrid, PMID 25416956
IFI16 interacts with IFNA4 (physical association; IFNA4 dna). affinity chromatography technology, monocyte, peripheral blood, PMID 25002588
Irf5 interacts with IFNA4 (physical association; IFNA4 dna). chromatin immunoprecipitation assays, kidney cell line, PMID 18824541
POLR2A interacts with IFNA4 (physical association; IFNA4 dna). chromatin immunoprecipitation assay, monocyte, peripheral blood, PMID 25002588